# BIRC5 (baculoviral IAP repeat containing 5)

Organism: Homo sapiens
Source: CollecTRI2
Regulator class: candidate transcription cofactor
Content: signed links from curated resources and from text mining of abstracts (ExTRI2); counts in brackets are statements of an increase or a decrease

Activated targets (37):
- VEGFA (vascular endothelial growth factor A): ExTRI2 (5 up, 0 down); PMID 30127937, 25204429, 32691274, 33532507
- MAP1LC3A (microtubule associated protein 1 light chain 3 alpha): ExTRI2; PMID 19277041
- MCL1 (MCL1 apoptosis regulator, BCL2 family member): ExTRI2; PMID 21566000
- FLT3LG (fms related receptor tyrosine kinase 3 ligand): ExTRI2; PMID 23082191
- GATA2 (GATA binding protein 2): ExTRI2; PMID 24903482
- CDK4 (cyclin dependent kinase 4): ExTRI2; PMID 26099856
- E2F1 (E2F transcription factor 1): ExTRI2; PMID 26099856
- SALL2 (spalt like transcription factor 2): ExTRI2; PMID 24903482
- PCNA (proliferating cell nuclear antigen): ExTRI2; PMID 22862734
- FGF2 (fibroblast growth factor 2): ExTRI2 (3 up, 0 down); PMID 32691274, 24954347
- CTNNB1 (catenin beta 1): ExTRI2 (2 up, 1 down); PMID 25381389, 29212257, 25204429
- CD274 (CD274 molecule): ExTRI2 (2 up, 0 down); PMID 36046648
- MAOA (monoamine oxidase A): ExTRI2; PMID 26103574
- PTGS2 (prostaglandin-endoperoxide synthase 2): ExTRI2; PMID 25248616
- MECOM (MDS1 and EVI1 complex locus): ExTRI2; PMID 24903482
- BCL2 (BCL2 apoptosis regulator): ExTRI2 (2 up, 0 down); PMID 26722528, 20680677
- HGF (hepatocyte growth factor): ExTRI2; PMID 24954347
- SOCS3 (suppressor of cytokine signaling 3): ExTRI2; PMID 16721726
- MKI67 (marker of proliferation Ki-67): ExTRI2; PMID 26722528
- DFFB (DNA fragmentation factor subunit beta): ExTRI2 (2 up, 0 down); PMID 33960240
- FN1 (fibronectin 1): ExTRI2; PMID 37868708
- IL4 (interleukin 4): ExTRI2 (2 up, 0 down); PMID 30715796
- XIAP (X-linked inhibitor of apoptosis): ExTRI2; PMID 23936028
- AKT1 (AKT serine/threonine kinase 1): ExTRI2; PMID 20807805
- FLT1 (fms related receptor tyrosine kinase 1): ExTRI2 (2 up, 0 down); PMID 20155385
- CD44 (CD44 molecule (IN blood group)): ExTRI2; PMID 19526360
- AJUBA (ajuba LIM protein): ExTRI2; PMID 25266662
- LOX (lysyl oxidase): ExTRI2; PMID 37868708
- SNAI2 (snail family transcriptional repressor 2): ExTRI2; PMID 29212257
- WEE1 (WEE1 G2 checkpoint kinase): ExTRI2; PMID 20428502
- LAMTOR5 (late endosomal/lysosomal adaptor, MAPK and MTOR activator 5): ExTRI2 (2 up, 0 down); PMID 24886421
- HNF4A (hepatocyte nuclear factor 4 alpha): ExTRI2; PMID 25204429
- CCND1 (cyclin D1): ExTRI2 (2 up, 0 down); PMID 26099856, 23433354, 20680677
- IL10 (interleukin 10): ExTRI2 (2 up, 0 down); PMID 31572483
- ACLY (ATP citrate lyase): ExTRI2; PMID 37958642
- PBX1 (PBX homeobox 1): ExTRI2; PMID 24903482
- ABCB1 (ATP binding cassette subfamily B member 1): ExTRI2; PMID 22088485

Repressed targets (24):
- MDM2 (MDM2 proto-oncogene): ExTRI2 (1 up, 1 down); PMID 15361831
- PLK1 (polo like kinase 1): ExTRI2; PMID 21364537
- CDKN1A (cyclin dependent kinase inhibitor 1A): ExTRI2 (1 up, 1 down); PMID 36085167, 26099856
- KRT7 (keratin 7): ExTRI2; PMID 29212257
- CASP3 (caspase 3): ExTRI2 (0 up, 4 down); PMID 10666222, 24747598, 20428502, 27122136
- IFNG (interferon gamma): ExTRI2; PMID 37326143
- FAS (Fas cell surface death receptor): ExTRI2; PMID 30715796
- RAD54L (RAD54 like): ExTRI2 (1 up, 1 down); PMID 33549731
- PRDM1 (PR/SET domain 1): ExTRI2; PMID 25381389
- ADRB3 (adrenoceptor beta 3): ExTRI2; PMID 28055005
- TNFRSF14 (TNF receptor superfamily member 14): ExTRI2; PMID 36153316
- ACTA2 (actin alpha 2, smooth muscle): ExTRI2; PMID 34743004, 35836253
- CASP5 (caspase 5): ExTRI2 (0 up, 2 down); PMID 30402837
- MMP9 (matrix metallopeptidase 9): ExTRI2; PMID 26103574
- HSPA5 (heat shock protein family A (Hsp70) member 5): ExTRI2; PMID 22581315
- VIM (vimentin): ExTRI2 (1 up, 1 down); PMID 25381389, 29212257
- CASP9 (caspase 9): ExTRI2 (0 up, 2 down); PMID 17510430, 33365077
- VEGFC (vascular endothelial growth factor C): ExTRI2 (1 up, 1 down); PMID 26870183
- RAD51 (RAD51 recombinase): ExTRI2 (2 up, 1 down); PMID 33549731, 32687433
- TNF (tumor necrosis factor): ExTRI2 (0 up, 2 down); PMID 27177758
- FASLG (Fas ligand): ExTRI2; PMID 30755042
- TP53 (tumor protein p53): ExTRI2 (1 up, 6 down); PMID 17804696, 15361831, 21859926, 26099856
- MIR520B (microRNA 520b): ExTRI2 (1 up, 1 down); PMID 24886421
- CDH5 (cadherin 5): ExTRI2; PMID 25266662

Targets with no sign in the literature, given a positive sign by the database's default rules (14):
- ADGRB1 (adhesion G protein-coupled receptor B1): ExTRI2; PMID 30127937
- BCL6 (BCL6 transcription repressor): ExTRI2; PMID 26343374
- EOMES (eomesodermin): ExTRI2; PMID 27539959
- FOXO1 (forkhead box O1): ExTRI2; PMID 31866378
- HIF1A (hypoxia inducible factor 1 subunit alpha): ExTRI2; PMID 24165223
- HSPA1B (heat shock protein family A (Hsp70) member 1B): ExTRI2; PMID 24473833
- IGKV1D-27 (immunoglobulin kappa variable 1D-27 (pseudogene)): ExTRI2; PMID 32152425
- JMJD6 (jumonji domain containing 6, arginine demethylase and lysine hydroxylase): ExTRI2; PMID 16721726
- MBD2 (methyl-CpG binding domain protein 2): ExTRI2; PMID 30127937
- NUP62 (nucleoporin 62): ExTRI2; PMID 33532507
- SERPINE1 (serpin family E member 1): ExTRI2; PMID 37806253
- STAT3 (signal transducer and activator of transcription 3): ExTRI2; PMID 31866378
- TNFRSF4 (TNF receptor superfamily member 4): ExTRI2; PMID 29802019
- VPS53 (VPS53 subunit of GARP complex): ExTRI2; PMID 17059786
